ganglioside GT1b (cpd41150) in ModelSEED biochemistry

formula C63H98N5O47R2, charge -3; SMILES *C(=O)N[C@@H](CO[C@@H]1O[C@H](CO)[C@@H](O[C@@H]2O[C@H](CO)[C@H](O[C@@H]3O[C@H](CO)[C@H](O)[C@H](O[C@@H]4O[C@H](CO)[C@H](O)[C@H](O[C@]5(C(=O)[O-])C[C@H](O)[C@@H](NC(C)=O)[C@H]([C@H](O)[C@H](O)CO)O5)[C@H]4O)[C@H]3NC(C)=O)[C@H](O[C@]3(C(=O)[O-])C[C@H](O)[C@@H](NC(C)=O)[C@H]([C@H](O)[C@@H](CO)O[C@]4(C(=O)[O-])C[C@H](O)[C@@H](NC(C)=O)[C@H]([C@H](O)[C@H](O)CO)O4)O3)[C@H]2O)[C@H](O)[C@H]1O)[C@@H](*)O

Synonyms: alpha-Neu5Ac-(2->3)-beta-D-Gal-(1->3)-beta-D-GalNAc-(1->4)-[alpha-Neu5Ac-(2->8)-alpha-Neu45Ac-(2->3)]-beta-D-Gal-(1->4)-beta-D-Glc-(1<->1')-Cer(3-); ganglioside GT1b(3-)

ChEBI 82940

Formed in:
- CMP-N-acetylneuraminate + ganglioside GD1b <=> CMP + H+ + ganglioside GT1b (rxn52581)
Consumed in:
- H2O + ganglioside GT1b <=> Neu5Ac + ganglioside GD1b (rxn52518)
- CMP-N-acetylneuraminate + ganglioside GT1b <=> CMP + H+ + ganglioside GQ1b (rxn52720)